AMP biosynthesis via salvage pathway in Actinobacillus pleuropneumoniae serotype 7 (strain AP76)

Class: Purine metabolism

Sub-pathway: AMP from ADP
Step 1 of 1: Adenylate kinase, gene adk (APP7_1349), UniProt B3H271, EC 2.7.4.3
  AMP + ATP = 2 ADP [RHEA:12973]
  Location: Cytoplasm
  Evidence for the pathway: by sequence model

Sub-pathway: AMP from adenine
Step 1 of 1: Adenine phosphoribosyltransferase, gene apt (APP7_0268), UniProt B3H0A8, EC 2.4.2.7
  AMP + diphosphate = 5-phospho-alpha-D-ribose 1-diphosphate + adenine [RHEA:16609]
  Location: Cytoplasm
  Function: Catalyzes a salvage reaction resulting in the formation of AMP, that is energically less costly than de novo synthesis.
  Evidence for the pathway: by sequence model
